Pathway figure: Sophoridine induced macrophages M1 polarisation via MAPKs pathway
Paper: Sophoridine Inhibits the Tumour Growth of Non-Small Lung Cancer by Inducing Macrophages M1 Polarisation via MAPK-Mediated Inflammatory Pathway. Bei Zhao, et al. Front Oncol. 2021;11:634851. PMC7943889, F2
